SYNE1
Organism: Homo sapiens

Complexes listed under this subunit:
1. DMTN-SYNE1- complex: DMTN, SYNE1 [CORUM; PMID 22927433]
2. LINC complex, SUN2-SYNE1 variant: SYNE1 x6, SUN2 x2 [ComplexPortal, PDB; PMID 33393904, 14755292, 22632968; PDB:4DXR, PDB:4dxr]